Reaction: dGDP + DNA <-> Phosphate + DNA (SABIO-RK)

Bacteriophage RB69: DNA-directed DNA polymerase (EC 2.7.7.7), 43 (Q38087). Source: Steady-State Kinetic Characterization of RB69 DNA Polymerase Mutants That Affect dNTP Incorporation (PMID 10387055).
  dGDP + DNA => Phosphate + DNA
  values for mutant D222A/D327A/R482A, pH 8.8, 30.0 °C: Km(dGDP) 1.7e-06 M, kcat(dGDP) 0.00032 s^-1
  values for mutant D222A/D327A/K486A, pH 8.8, 30.0 °C: Km(dGDP) 2.2e-06 M, kcat(dGDP) 0.00014 s^-1
  values for mutant D222A/D327A/K560A, pH 8.8, 30.0 °C: Km(dGDP) 3e-06 M, kcat(dGDP) 7.8e-05 s^-1
  values for mutant D222A/D327A/N564A, pH 8.8, 30.0 °C: Km(dGDP) 8.3e-07 M, kcat(dGDP) 0.00027 s^-1